An enzyme

[Reaction]
D-mannonate + NAD(P)+ = D-mannuronate + NAD(P)H + H+

[Reactions in KEGG]
D-Mannonate + NAD+ <=> D-Mannuronate + NADH + H+ (R02455)
D-Mannonate + NADP+ <=> D-Mannuronate + NADPH + H+ (R02456)

[Substrates]
D-mannonate; NAD+; NADP+

[Products]
D-mannuronate; NADH; NADPH; H+

This enzyme is mannuronate reductase.
EC 1.1.1.131
Class: Oxidoreductases > Acting on the CH-OH group of donors > With NAD+ or NADP+ as acceptor
Systematic name: D-mannonate:NAD(P)+ 6-oxidoreductase
Also called: mannonate dehydrogenase; mannonate (nicotinamide adenine dinucleotide (phosphate))dehydrogenase; mannonate dehydrogenase; mannuronate reductase; mannonate dehydrogenase (NAD(P)+); D-mannonate:nicotinamide adenine dinucleotide (phosphate oxidoreductase (D-mannuronate-forming))

[History]
EC 1.1.1.131 created 1972 (EC 1.2.1.34 created 1972, incorporated 1983; EC 1.1.1.180 created 1983, incorporated 1984)

[References]
Farmer JJ 3rd and Eagon RG. Aldohexuronic acid catabolism by a soil Aeromonas. J Bacteriol 97:97-106 (1969) PMID:4388117
